Hydroiodic acid + 3-Iodo-L-tyrosine <=> Iodine + L-Tyrosine
KEGG reaction R03539

## Equation
Hydroiodic acid + 3-Iodo-L-tyrosine <=> Iodine + L-Tyrosine

## Compounds
  L-Tyrosine (C00082, C9H11NO3)
  Iodine (C01382, I2)
  3-Iodo-L-tyrosine (C02515, C9H10INO3)
  Hydroiodic acid (C05590, HI)

## Substrate-product pairs
  L-Tyrosine / 3-Iodo-L-tyrosine (RC00949)

## Pathways
  Tyrosine metabolism (map00350)
  Metabolic pathways (map01100)

## Modules
  Thyroid hormone biosynthesis, tyrosine => triiodothyronine/thyroxine (M00043)

## Enzymes
  iodide peroxidase (EC 1.11.1.8)

## Orthologs
  thyroid peroxidase (TPO, K00431): human TPO

## Comment
  thyroid peroxidase, TPO
  reaction on thyroglobulin (see R08520)
